Ldb3 (MGI:MGI:1344412)
Organism: Mus musculus
Type: Gene Ontology causal activity model

Annotated activities:
- Ldb3 acts causally upstream of or within sarcomere organization (occurs in spinal cord arachnoid mater) [mutant phenotype: PMID 11696561]
- Ldb3 acts causally upstream of or within sarcomere organization (occurs in cardiac muscle tissue) [mutant phenotype: PMID 11696561]
- Ldb3 has muscle alpha-actinin binding; input Actn2 [physical interaction: PMID 10391924]
- Ldb3 has muscle alpha-actinin binding [direct assay: PMID 11696561]
- Ldb3 has protein binding; input Myoz3 [physical interaction: PMID 11842093]
Other statements:
- Ldb3 (located in Z disc (part of cardiac muscle cell; part of left ventricle cardiac muscle)) [direct assay: PMID 16481394]
- Ldb3 (located in Z disc (part of striated muscle tissue)) [direct assay: PMID 19047374]
- Ldb3 (located in Z disc) [sequence orthology: PMID 10427098]